# Sulfinpyrazone Predicted Metabolism Pathway new (PW176139)

Organism: Homo sapiens
Category: Metabolic

## Proteins
Cytochrome P450 3A4 (CYP3A4, P08684)

## Compounds and other labels in the diagram
Liver; Sulfinpyrazone

## Summary
Metabolites of Sulfinpyrazone are predicted with biotransformer.

## References
PMID 35536252